2,3-bisphosphoglycerate-dependent phosphoglycerate mutase (gene GPMA, UniProt Q1J5W1, HMDBP13181); also called BPG-dependent PGAM, PGAM, Phosphoglyceromutase, dPGM

Organism: Streptococcus pyogenes MGAS10750
EC: 5.4.2.11
Specific function: Catalyzes the interconversion of 2-phosphoglycerate and 3-phosphoglycerate.
Domains: PGAM (PF00300)

Pathways
Biosynthesis of amino acids (map01230); Biosynthesis of secondary metabolites (map01110); Carbon metabolism (map01200); Glycine, serine and threonine metabolism (map00260); glycolysis; Glycolysis / Gluconeogenesis (map00010); Methane metabolism (map00680); Microbial metabolism in diverse environments (map01120)

Gene Ontology
Biological process: gluconeogenesis; glycolysis
Molecular function: 2,3-bisphosphoglycerate-dependent phosphoglycerate mutase activity

References
PMID 16636287